Reaction: cis heme d (MNXM738218) = Heme (MNXM78362) + 2 H2O (WATER)
Not balanced or not checked.

The same reaction in each source database:
- ModelSEED: 2 H2O + Heme = 2 H+ + Heme D

Names: Heme D synthase; HEMEDS

Source identifiers: ModelSEED rxn12824
MetaNetX MNXR137156
